Organism: Xenopus tropicalis

Receptors in cell-cell communication lists:
- crhr1.2: listed by ConnectomeDB2025; PMID 11123370, 15450949, 7692441, 9178757, 9326293, 9851694
- crhr2: listed by ConnectomeDB2025; inferred from the human pair; PMID 11123370, 15450949, 8536644

Ligand: crh